Pathway figure: Interactions between TAMs and tumor cells
Paper: Focusing on the interplay between tumor-associated macrophages and tumor microenvironment: from mechanism to intervention. Hancheng Wu, et al. Theranostics. 2025;15(15). PMC12315823, F5
Automatic matches of the figure's words to Homo sapiens gene names (unchecked): HLF, ADAM15, PTEN, CRNDE, GATA3, TAM, CD24, APOE, HISLA, ALDH1A3, PDPK1, PROS1, TGFB2

Caption: Interactions between TAMs and tumor cells. TAM-derived exosomal circ-0020256 promotes tumor proliferation, while exosomal miR-628-5p and ADAM15 inhibit tumor proliferation. TAM-derived exosomal miR-21-5p and miR-155-5p promote tumor invasion and metastasis, compared to PROS1, which inhibits tumor metastasis. Exosomal ApoE from TAMs promotes tumor migration via activating PI3K-Akt pathway. GATA3 from TAM-derived EVs induces tumor immune evasion via upregulating CD24 and Siglec-10. TAM-derived TGF-β1 and lncRNA CRNDE drive tumor resistance to cisplatin through HLF and NEDD4-1-mediated PTEN ubiquitination, respectively. TAM-secreted GPNMB and CXCL7 restore the stemness of differentiated tumor cells. TAM-derived IL-6, exosomal lncMMPA, and HISLA promote glycolysis in tumor cells via PDPK1, ALDH1A3, and HIF-1α, respectively. Reciprocally, tumor cells recruit circulating monocytes via secreting IL-6, IL-34, CSF-1 and CSF-2. Tumor cell-derived IL-4, IL-10, CSF-1, lactic acid, succinate and TDEs induce M2 TAM polarization. TDEs also induce PD-L1 expression in monocyte-derived TAMs. At last, metastatic TDEs can reduce the phagocytosis, efferocytosis and cytotoxicity of macrophages on tumor cells through TGFB2 signals
